Text mining of the figure suggests these Homo sapiens genes: RET, ALK, PTEN, JAK2, BRAF, APC, GSK3B, MTOR, CTNNB1, MDM2, TP53, TERT

Caption: Molecules and cellular pathways that contribute to thyroid cancer development. Alterations in ALK, RET or other RTKs up-regulate RAS thereby pathologically modulating the MAPK and PI3K pathways that favor thyroid cell survival, de-differentiation and improper gene transcription. Mutations in the WNT pathway (CTNNB1, AXIN) and in other molecules (TERT, PPARγ, HMT, SW1-SNF, TP53) promote oncogenic activity, reduce apoptosis and compromise DNA repair (MMR). IDH1 or EIF1AX mutations alter epigenetic mechanisms or cause a defective assembly of the 43S-complex, respectively. Additional mutations in specific genes (BRAF, PTEN) promote the transition from differentiated to undifferentiated thyroid cancer. * indicates genes directly involved in thyroid carcinogenesis
Paper: Molecular Alterations in Thyroid Cancer: From Bench to Clinical Practice. Elena Tirrò, et al. Genes (Basel). 2019 Sep;10(9):709. PMC6771012, Figure 3
Pathway figure: Molecules and cellular pathways that contribute to thyroid cancer development
